Enzyme: alkylamidase
EC 3.5.1.39
Class: Hydrolases > Acting on carbon-nitrogen bonds, other than peptide bonds > In linear amides
Systematic name: N-methylhexanamide amidohydrolase

## Reaction
  N-methylhexanamide + H2O = hexanoate + methylamine

## Reactions in KEGG
  N-Methylhexanamide + H2O <=> Hexanoic acid + Methylamine (R03620)

## Substrates
  N-methylhexanamide; H2O

## Products
  hexanoate; methylamine

## Comment
  The enzyme hydrolyses N-monosubstituted and N,N-disubstituted amides, and there is some activity towards primary amides. It has little or no activity towards short-chain substrates.

## History
  EC 3.5.1.39 created 1976

## References
  Chen PR and Dauterman WC. Alkylamidase of sheep liver. Biochim Biophys Acta 250:216-23 (1971) PMID:5141674
